4-hydroxy-N,N,N-trimethyltryptamine + ATP = aeruginascin + ADP + H(+)
Rhea reaction RHEA:73907

Left side:
- 4-hydroxy-N,N,N-trimethyltryptamine [4-hydroxy-N,N,N-trimethyltryptamine(1+)]: CHEBI:193061; formula C13H19N2O, charge 1; SMILES C[N+](C)(C)CCc1c[nH]c2cccc(O)c12
- ATP [ATP(4−)]: CHEBI:30616; formula C10H12N5O13P3, charge -4; SMILES Nc1ncnc2c1ncn2[C@@H]1O[C@H](COP(=O)([O-])OP(=O)([O-])OP(=O)([O-])[O-])[C@@H](O)[C@H]1O
Right side:
- aeruginascin [aeruginascin(1−)]: CHEBI:193060; formula C13H18N2O4P, charge -1; SMILES C[N+](C)(C)CCc1c[nH]c2cccc(OP(=O)([O-])[O-])c12
- ADP [ADP(3−)]: CHEBI:456216; formula C10H12N5O10P2, charge -3; SMILES Nc1ncnc2c1ncn2[C@@H]1O[C@H](COP(=O)([O-])OP(=O)([O-])[O-])[C@@H](O)[C@H]1O
- H(+) [hydron]: CHEBI:15378; formula H, charge 1; SMILES [H+]
Reaction SMILES (left to right): C[N+](C)(C)CCC1=CN/C2=C/C=C/C(O)=C\12.NC1=NC=NC2=C1N=CN2[C@@H]1O[C@H](COP(=O)([O-])OP(=O)([O-])OP(=O)([O-])[O-])[C@@H](O)[C@H]1O>>C[N+](C)(C)CCC1=CN/C2=C/C=C/C(OP(=O)([O-])[O-])=C\12.NC1=NC=NC2=C1N=CN2[C@@H]1O[C@H](COP(=O)([O-])OP(=O)([O-])[O-])[C@@H](O)[C@H]1O.[H+]
Status: approved, chemically balanced.

Enzymes curated in Swiss-Prot (2 proteins, 2 organisms):
- Psilocybe cubensis (Psychedelic mushroom) (Stropharia cubensis): psiK, 4-hydroxytryptamine kinase (P0DPA8; physiological direction left-to-right; experimental; PMID:35583969)
- Psilocybe cyanescens: psiK, 4-hydroxytryptamine kinase (A0A286LEZ6; physiological direction left-to-right; experimental; PMID:35583969)

Literature: PMID:35583969
